Chst3 (MGI:MGI:1858224)
GO-CAM causal activity model. Organism: Mus musculus.

Annotated activities:
- Chst3 has chondroitin 6-sulfotransferase activity [direct assay: PMID 9597547]
- Chst3 acts causally upstream of or within chondroitin sulfate proteoglycan biosynthetic process (occurs in brain) [mutant phenotype: PMID 11696535]
- Chst3 acts causally upstream of or within chondroitin sulfate proteoglycan biosynthetic process [direct assay: PMID 9597547]
- Chst3 acts causally upstream of or within chondroitin sulfate proteoglycan biosynthetic process (occurs in spleen) [mutant phenotype: PMID 11696535]
- Chst3 acts causally upstream of or within T cell homeostasis (occurs in spleen; acts on population of T cell) [mutant phenotype: PMID 11696535]
- Chst3 has proteoglycan sulfotransferase activity; occurs in Peyer's patch [mutant phenotype: PMID 11696535]
- Chst3 has proteoglycan sulfotransferase activity; occurs in lymph node [mutant phenotype: PMID 11696535]
- Chst3 has proteoglycan sulfotransferase activity; occurs in lung [mutant phenotype: PMID 11696535]
- Chst3 has proteoglycan sulfotransferase activity; occurs in spleen [mutant phenotype: PMID 11696535]